Blood HbO2 and HbCO2 Dissociation Curves at Varies O2, CO2, pH, 2,3-DPG and Temperature Levels (CellML model, repository biosimulations/biosimulations-physiome)

Publication: PMID 15682524

This particular CellML description of the Dash-Bassingthwaighte model is a reduced version of the complete model. It requires extensive curation as it currently cannot be solved in either OpenCell or COR. Since this model was translated the authors have published an updated, corrected model (corrected and republished in: Ann Biomed Eng. 2010 Apr;38(4):1683-701). We intend to use this new model as the basis for the next translation.
ABSTRACT: New mathematical model equations for O2 and CO2 saturations of hemoglobin (S(HbO2) and S(HbCO2)) are developed here from the equilibrium binding of O2 and CO2 with hemoglobin inside RBCs. They are in the form of an invertible Hill-type equation with the apparent Hill coefficients K(HbO2) and K(HbCO2) in the expressions for S(HbO2) and S(HbCO2) dependent on the levels of O2 and CO2 partial pressures (P(O2) and P(CO2), pH, 2,3-DPG concentration, and temperature in blood. The invertibility of these new equations allows P(O2) and P(CO2) to be computed efficiently from S(HbO2) and S(Hbco2) and vice-versa. The oxyhemoglobin (HbO2) and carbamino-hemoglobin (HbCO2) dissociation curves computed from these equations are in good agreement with the published experimental and theoretical curves in the literature. The model solutions describe that, at standard physiological conditions, the hemoglobin is about 97.2% saturated by O2 and the amino group of hemoglobin is about 13.1% saturated by CO2. The O2 and CO2 content in whole blood are also calculated here from the gas solubilities, hematocrits, and the new formulas for S(HbO2) and S(HbCO2). Because of the mathematical simplicity and invertibility, these new formulas can be conveniently used in the modeling of simultaneous transport and exchange of O2 and CO2 in the alveoli-blood and blood-tissue exchange systems.
The original paper reference is cited below:
Blood HbO2 and HbCO2 dissociation curves at varied O2, CO2, pH, 2,3-DPG and temperature levels, Ranjan K. Dash and James B. Bassingthwaighte, 2004, Annals of Biomedical Engineering, 32, 1676-1693. PubMed ID: 15682524

Component SHbO2
  SHbO2 = KHbO2 * O2 / (1 + KHbO2 * O2)
Component SHbCO2
  SHbCO2 = KHbCO2 * CO2 / (1 + KHbCO2 * CO2)
Component KHbO2
  KHbO2 = K4 * (K3 * CO2 * (1 + K3_ / Hrbc) + 1 + Hrbc / K6_) / (K2 * CO2 * (1 + K2_ / Hrbc) + 1 + Hrbc / K5_)
Component KHbCO2
  KHbCO2 = (K2 * (1 + K2_ / Hrbc) + K3 * K4 * (1 + K3_ / Hrbc) * O2) / (1 + Hrbc / K5_ + K4 * (1 + Hrbc / K6_) * O2)
Component K4
  K4 = K4_ * (O2 / O2_S)^n0 * (Hrbc / H_S)^(-n1) * (CO2 / CO2_S)^(-n2)
Component O2
  O2 = alpha_O2 * PO2
Component CO2
  CO2 = alpha_CO2 * PCO2
Component alpha_O2
  alpha_O2 = (1.37 - 0.0137 * (T - 37) + 0.00058 * (T - 37)^2) * 1e-06 / Wpl
Component alpha_CO2
  alpha_CO2 = (3.07 - 0.057 * (T - 37) + 0.002 * (T - 37)^2) * 1e-05 / Wpl
Component model_parameters
  values: Wpl = 0.94 ml ml, T = 37 celsius, K2 = 29.5 per molar, K2_ = 1e-06 molar, K3 = 25.1 per molar, K3_ = 1e-06 molar, K4_ = 202123 per molar, K5_ = 2.63e-08 molar, K6_ = 1.91e-08 molar, Rrbc = 0.69, O2_S = 146 micromolar, CO2_S = 1.31 millimolar, H_S = 57.5 nanomolar, n0 = 1.7, n1 = 1.06, n2 = 0.12, PO2 = 100 mmHg, PCO2 = 40 mmHg, pHpl = 7.24 pH
  Hpl = 10^(-pHpl)
  Hrbc = Hpl / Rrbc